OGDH: innate immunity interactions
Curated in InnateDB. Organism: Homo sapiens.

ISG15 interacts with OGDH (physical association). affinity chromatography technology, PMID 16009940; unspecified method, epithelial cell, cervical cancer cell line, PMID 16009940